Pathway figure: Neurobiology of dysregulated motivational systems in drug addiction
Paper: Neurobiology of dysregulated motivational systems in drug addiction. Scott Edwards, et al. Future Neurol. ;5(3):393-401. PMC2886284, F3
Automatic matches of the figure's words to Homo sapiens gene names (unchecked): PRKAR2B, CREB3, CREB5, CREB3L3, CREM, CREB3L2, PRKACB, PRKAR1A, CREB1, ATF2, CREB3L1, PRKAR2A, ATF1, PRKAR1B, PRKACA, TMTC1, CREB3L4, PRKACG

Caption: Cocaine self-administration depletes dopamine levels in the nucleus accumbens but results in a compensatory upregulation of the PKA–CREB–dynorphin signaling pathway. Importantly, mimicking these adaptations in rodent models results in an escalation of drug self-administration. The mesoaccumbens dopamine circuit comprises midbrain ventral tegmental area dopamine neurons that project to the nucleus accumbens in the basal forebrain. This system also receives afferent stimulation from the extended amygdala (central nucleus of the amygdala and bed nucleus of the stria terminalis). Escalated drug intake is associated with increased CRF release in the extended amygdala, and CRF-receptor antagonism within the extended amygdala may suppress the activation of the mesoaccumbens system during drug self-administration. In addition, given the projection from the extended amygdala to hypothalamic nuclei that regulate emotionality, CRF antagonism may act to reduce the stress and anxiety associated with escalated drug intake. Dynorphin acts at presynaptic κ-opioid receptors located on ventral tegmental area projection neurons to inhibit dopamine release, and upregulation of dynorphin release following cocaine self-administration is a possible mechanism underlying decreased reward during withdrawal. Blockade of nucleus accumbens κ-opioid receptors may restore both dopamine levels and the hedonic set point.CREB: cAMP response-element binding protein; CRF: Corticotropin-releasing factor; D1: Dopamine D1 receptor; D2: Dopamine D2 receptor; G: G-protein; Gi/o: Inhibitory G-protein; Gs: Stimulatory G protein PKA: Protein kinase A.
